MNXR153933: 3-Hydroxyoctodecanoyl-ACP NADP oxidoreductase

Reaction: 3-Hydroxyoctodecanoyl-ACP + NADP(+) = 3-Oxooctodecanoyl-ACP + NADPH
Not balanced or not checked.

The same reaction in each source database:
- BiGG 3HAOR (3-Hydroxyoctodecanoyl-ACP NADP oxidoreductase): Nicotinamide adenine dinucleotide phosphate + 3-Hydroxyoctodecanoyl-ACP = H+ + Nicotinamide adenine dinucleotide phosphate - reduced + 3-Oxooctodecanoyl-ACP
